GMPS (Homo sapiens): relations recorded in Recon X
Pathway Commons derived these pairs by rule from the database's reactions. Any PMIDs belong to those reactions, and may not test the pair.

GMPS catalyses a step that follows the step catalysed by ACAA2 [PMID 4073493, 7649996, 7775433, 7923814, 9469587, 9568246 and 7 more]; ACAT1 [PMID 676035, 4073493]; ACOT2 [PMID 1924964, 2009071, 2884217, 4073493, 7341659, 9153233 and 10 more]; ACOT7 [PMID 1924964, 2009071, 2884217, 4073493, 7341659, 9153233 and 10 more]; ACSL1 [PMID 4073493, 9784915, 10479480, 10675551, 11707336]; ACSL3 [PMID 4073493, 9784915, 10479480, 10675551, 11707336]; ACSL4 [PMID 4073493, 9784915, 10479480, 10675551, 11707336]; ACSL5 [PMID 4073493, 9784915, 10479480, 10675551, 11707336]; ADH1A [PMID 4073493]; ADH1B [PMID 4073493]; ADH1C [PMID 4073493]; ADH4 [PMID 4073493]; ADH5 [PMID 4073493]; ADH6 [PMID 4073493]; ADH7 [PMID 4073493]; ALAS1 [PMID 2263504, 4073493]; ALAS2 [PMID 2263504, 4073493]; BCKDHB [PMID 2699399, 4073493, 9665099]; CPT2 [PMID 4073493]; CRAT [PMID 3759988, 4073493, 11257506]; CS [PMID 4073493, 9933076, 16006620]; ECHS1 [PMID 4073493, 8188708, 11580916]; ENPP1 [PMID 1121274, 1679347, 3194209, 4073493, 6378901, 8241273]; ENTPD1 [PMID 4073493, 7592562, 11923312, 11994049, 13163064, 15893380]; ENTPD3 [PMID 4073493, 7592562, 11923312, 11994049, 13163064, 15893380].
GMPS catalyses a step that follows the step catalysed by ENTPD8 [PMID 4073493, 7592562, 11923312, 11994049, 13163064, 15893380]; GCAT [PMID 2263504, 4073493, 10712613]; GLUL [PMID 7706277, 8089153, 8551033, 9359847, 16267323, 18005987 and 1 more]; GLYAT [PMID 657530, 3707752, 4073493, 10079066, 10903396, 11406611]; HACD1 [PMID 8602861, 8661012, 10395894, 10721716, 15489334]; HACD2 [PMID 8602861, 8661012, 10395894, 10721716, 15489334]; HADHB [PMID 4073493, 7649996, 7775433, 7923814, 9469587, 9568246 and 7 more]; HMGCL [PMID 4073493, 11129331]; HMGCS2 [PMID 4073493, 7893153]; IMPDH1 [PMID 942489, 2902093, 7706277, 7763314, 7903306, 8089153 and 2 more]; IMPDH2 [PMID 942489, 7706277, 7763314, 7903306, 8089153, 16464785 and 1 more]; ITPA [PMID 7706277, 8089153, 11278832, 20081199]; LGSN; MCAT [PMID 4073493, 12882974]; MCCC1 [PMID 4073493, 7059658]; MCCC2 [PMID 4073493, 7059658]; NAGS [PMID 4073493, 7126172, 8898873, 12459178, 12594532]; OXCT1 [PMID 4073493, 10964512, 11756565]; OXCT2 [PMID 4073493, 10964512, 11756565]; PANK1 [PMID 1121274, 1679347, 3194209, 4073493, 6378901, 8241273]; PANK2 [PMID 1121274, 1679347, 3194209, 4073493, 6378901, 8241273]; PANK3 [PMID 1121274, 1679347, 3194209, 4073493, 6378901, 8241273]; PANK4 [PMID 1121274, 1679347, 3194209, 4073493, 6378901, 8241273]; SCD [PMID 4073493, 8076640, 9620315]; SCD5 [PMID 4073493, 8076640, 9620315].
GMPS catalyses a step that follows the step catalysed by SCP2 [PMID 4073493, 10706581]; SDS [PMID 34392, 4073493, 6151837, 7696329, 11322891, 12545200 and 1 more]; SLC1A5 [PMID 7706277, 8089153, 8702519, 10698697, 14530974, 23816837]; SLC25A16 [PMID 4073493, 14598172]; SLC25A19 [PMID 9829974, 11311135, 11742806, 15280038, 16785209]; SLC38A1 [PMID 8089153, 10747860, 10891391, 10930503, 11325958, 11342143 and 1 more]; SLC38A2 [PMID 7706277, 8089153, 10747860, 10891391, 10930503, 11325958 and 5 more]; SLC38A3 [PMID 10823827, 12845534]; SLC38A4 [PMID 10747860, 10891391, 10930503, 11325958, 11342143, 11414754]; SLC38A5 [PMID 8089153, 10823827, 12845534]; SLC3A2 [PMID 8089153, 10734121, 10863037, 11546643, 14770310, 18195088]; SLC6A14 [PMID 10747860, 10891391, 10930503, 11325958, 11342143, 11414754 and 1 more]; SLC7A10 [PMID 10734121, 10863037, 14770310]; SLC7A5 [PMID 14770309, 14770310]; SLC7A6 [PMID 8089153, 11546643, 14770309, 14770310, 18195088]; SLC7A7 [PMID 11546643, 18195088]; SPR [PMID 1735445, 1988962, 2355017, 4073493, 6361812, 7892212]; SUCLA2 [PMID 4073493, 9765291, 13783048]; SUCLG1 [PMID 4073493, 9765291, 13783048]; SUCLG2 [PMID 4073493, 9765291, 13783048]; TUBA8 [PMID 4073493, 8188708, 11580916].
GMPS catalyses a step that precedes the step catalysed by AACS [PMID 12623130]; ACAT1 [PMID 4073493]; ACOT2 [PMID 1924964, 2009071, 2884217, 7341659, 10843999, 11013297]; ACOT7 [PMID 1924964, 2009071, 2884217, 7341659, 10843999, 11013297]; ACSL1 [PMID 4073493, 9784915, 10479480, 10675551, 11707336, 15292367]; ACSL3 [PMID 4073493, 9784915, 10479480, 10675551, 11707336, 15292367]; ACSL4 [PMID 4073493, 9784915, 10479480, 10675551, 11707336, 15292367]; ACSL5 [PMID 4073493, 9784915, 10479480, 10675551, 11707336]; ACSS1 [PMID 1924964, 2009071, 2884217, 7341659, 10843999, 11150295]; AK1 [PMID 8089153]; AK2 [PMID 195572, 4073493, 5484814, 6182143, 7706277, 8089153 and 4 more]; AK3 [PMID 4073493, 8089153, 11485571]; AK5 [PMID 8089153, 9434148, 10215863]; AK7 [PMID 8089153]; AKR1A1 [PMID 12009299, 12669231]; AKR1B1 [PMID 12009299, 12669231]; ALDH1A3 [PMID 11579996, 11946484]; ALDH3A1 [PMID 11579996, 11946484]; ALDH3B1 [PMID 11579996, 11946484]; ALDH3B2 [PMID 11579996, 11946484]; AMPD1 [PMID 1400401, 1429593, 2345176, 7706277, 8089153, 9857047 and 1 more]; AMPD2 [PMID 1400401, 1429593, 2345176, 7646062, 7706277, 8089153 and 3 more]; AMPD3 [PMID 1400401, 1429593, 2345176, 7706277, 8089153, 9857047 and 1 more]; BAAT [PMID 11980911]; BCAT1 [PMID 6933702, 9165094].
GMPS catalyses a step that precedes the step catalysed by CPS1 [PMID 1550832, 4073493]; FASN [PMID 9759482, 14598172, 18406340]; FPGS [PMID 1409616, 7706277, 8089153, 8662720, 10777604, 23816837]; GAD1 [PMID 1924293, 7706277, 8088791, 8089153, 10673368, 14691540 and 3 more]; GAD2 [PMID 1924293, 7706277, 8088791, 8089153, 10673368, 14691540 and 3 more]; GCLC [PMID 7706277, 7826375, 8089153, 9675072, 10515893, 10733484 and 3 more]; GCLM [PMID 7706277, 7826375, 8089153, 9675072, 10515893, 10733484 and 3 more]; GLUL [PMID 7706277, 8089153, 8551033, 9359847, 16267323, 18005987 and 2 more]; GMPR [PMID 218932, 7706277, 8089153, 8188226, 12009299, 16359702]; GMPR2 [PMID 218932, 7706277, 8089153, 8188226, 12009299, 16359702]; GOT1 [PMID 2225456, 3346220, 6930651, 7113743, 7460273, 8089153 and 2 more]; GPD2 [PMID 1924964, 2009071, 2884217, 7341659, 10843999]; GPT [PMID 1931970, 7706277, 8089153, 9119391, 11863375, 23816837]; GPT2 [PMID 8089153, 11863375]; GUK1 [PMID 197968, 211390, 8089153, 8663313, 17277075, 23816837]; HADH [PMID 4073493, 17143551, 17143552]; HADHB [PMID 4073493, 17143551, 17143552]; HIBCH [PMID 1968061]; HMGCS2 [PMID 4073493, 7893153]; HSD17B10 [PMID 4073493, 17143551, 17143552]; KYAT1 [PMID 8908429, 10559215, 10756023]; LEFTY1 [PMID 438652, 6173037, 10749848, 10884298, 15026425]; LGSN; NME1 [PMID 1968061, 3511062]; NME1-NME2 [PMID 1968061, 3511062].
GMPS catalyses a step that precedes the step catalysed by NME2 [PMID 1968061, 3511062]; NME3 [PMID 1968061, 3511062]; NME4 [PMID 1968061, 3511062]; NME5 [PMID 1968061, 3511062]; NME6 [PMID 1968061, 3511062]; NME7 [PMID 1968061, 3511062]; NT5C2 [PMID 8089153, 8450671, 10766785, 11133996]; OXCT1 [PMID 4073493, 10964512, 11756565]; OXCT2 [PMID 4073493, 10964512, 11756565]; OXSM [PMID 9759482, 14598172, 18406340]; PKLR [PMID 1968061, 3511062]; PKM [PMID 1968061, 3511062]; PRPS1; PRPS2; PSAT1 [PMID 7706277, 8089153, 12633500, 23816837]; PYCR1 [PMID 438652, 6173037, 10749848, 10884298, 15026425]; PYCR2 [PMID 438652, 6173037, 10749848, 10884298, 15026425]; PYCR3 [PMID 438652, 6173037, 10749848, 10884298, 15026425]; SLC17A6 [PMID 7706277, 8089153, 8632143, 11432869, 11698620, 12151341 and 3 more]; SLC17A7 [PMID 7706277, 8089153, 8632143, 11001057, 11432869, 11698620 and 5 more]; SLC17A8 [PMID 7706277, 8089153, 8632143, 11432869, 11698620, 12151341 and 4 more]; SLC25A12 [PMID 7706277, 8089153, 10369257, 10642534, 11566871, 12602510 and 6 more]; SLC25A13 [PMID 7706277, 8089153, 10369257, 10642534, 11566871, 12602510 and 6 more]; SLC25A18 [PMID 7706277, 8089153, 11897791, 14598172, 15592994, 23816837 and 1 more]; SLC25A22 [PMID 7706277, 8089153, 11897791, 14598172, 15592994, 23816837 and 1 more].
GMPS catalyses a step that precedes the step catalysed by SLC27A2; SLC3A2 [PMID 7358676, 7706277, 8089153, 11417227, 14770310, 15151999 and 1 more]; SLC7A11 [PMID 7358676, 7706277, 8089153, 11417227, 14770310, 15151999 and 1 more].
GMPS controls consumption of 5'-xanthylate(2-) [PMID 7706277, 8089153]; L-glutamine; acetoacetate [PMID 4073493]; coenzyme A(4-) [PMID 4073493]; propanoyl-AMP [PMID 1924964, 2009071, 2884217, 7341659, 10843999]; propionate [PMID 1924964, 2009071, 2884217, 7341659, 10843999].
GMPS controls production of L-glutamate(1-) [PMID 7706277, 8089153, 23816837]; acetoacetyl-CoA(4-) [PMID 4073493]; adenosine 5'-monophosphate [PMID 4073493]; guanosine 5'-monophosphate(2-) [PMID 7706277, 8089153]; propanoyl-AMP [PMID 1924964, 2009071, 2884217, 7341659, 10843999]; propionate [PMID 1924964, 2009071, 2884217, 7341659, 10843999].